Relations of Homo sapiens TRAM2 in Comparative Toxicogenomics Database, through Pathway Commons
Pathway Commons computed the links between genes from records about chemicals. Many just mean that two genes share a chemical or a treatment in the cited papers.

TRAM2 has its expression controlled by INS [PMID 28628672]; NOG [PMID 27188386].
TRAM2 is affected by (-)-epigallocatechin 3-gallate [PMID 22079256]; 17beta-estradiol [PMID 19619570]; 2,2',4,4',5,5'-hexachlorobiphenyl [PMID 23146750]; 2,2',4,4'-Tetrabromodiphenyl ether [PMID 23146750]; 2,3,7,8-tetrachlorodibenzodioxine [PMID 19619570, 20106945, 33387578]; 3,3',4,4',5-pentachlorobiphenyl [PMID 23146750]; 3-isobutyl-1-methyl-7H-xanthine [PMID 28628672]; FR900359 [PMID 37730182]; Lactic Acid [PMID 30851411]; S-(1,2-dichlorovinyl)-L-cysteine [PMID 35811015]; Vitamin E [PMID 19244175]; Zinc deficiency [PMID 22171008]; aflatoxin B1 [PMID 30157460]; all-trans-retinoic acid [PMID 33167477]; benzo[a]pyrene diol epoxide I [PMID 19150397]; bisphenol A [PMID 21786754, 23146750, 25181051, 28628672, 30903817, 31601247]; calcitriol [PMID 16002434]; carbamazepine [PMID 25979313]; copper(II) sulfate [PMID 19549813]; crotonaldehyde [PMID 20471460]; cyclosporin A [PMID 25562108]; deguelin [PMID 33512557]; dexamethasone [PMID 28628672]; dicrotophos [PMID 28302478]; dorsomorphin [PMID 27188386].
TRAM2 is affected by doxorubicin [PMID 29803840]; entinostat [PMID 27188386]; fulvestrant [PMID 31601247]; hydroquinone O-beta-D-glucopyranoside [PMID 17103032]; indometacin [PMID 28628672]; iron dichloride [PMID 35984750]; kojic acid [PMID 16595896]; lipopolysaccharide [PMID 35811015]; nickel dichloride [PMID 17312168]; ozone [PMID 35430440]; paracetamol [PMID 21420995, 33387578]; perfluorooctanoic acid [PMID 23146750]; phenylmercury acetate [PMID 26272509, 27188386]; potassium chromate [PMID 22079256]; sodium arsenite [PMID 28589171]; tunicamycin [PMID 29453283]; valproic acid [PMID 23179753, 25979313, 27188386, 28001369].